Kinetic measurements of one enzymatic reaction
Escherichia coli: CTP synthase (EC 6.3.4.2). Source: Alternative substrates for wild-type and L109A E. coli CTP Synthases (PMID 15511226).
  forward direction; rate law Michaelis-Menten; pH 8, 37 °C; kcat 1.41 ± 0.04 s^-1, Km(L-gamma-Glutamyl hydrazide) 0.0394 ± 0.0005 M, concentration(L-gamma-Glutamyl hydrazide) 0.0005 to 0.1 M, kcat/Km(L-gamma-Glutamyl hydrazide) 36 ± 1 M^-1 s^-1, concentration(unknown compound) 0.028 to 0.12 mg/ml, concentration(ATP) 0.001 M, concentration(UTP) 0.001 M

Reaction: ATP + H2O + UTP + L-gamma-Glutamyl hydrazide <-> ADP + Phosphate + L-Glutamate + N4-Amino-CTP (SABIO-RK)